# Succinyl-CoA ligase [ADP-forming] subunit alpha (sucD, b0729, UniProt P0AGE9); also called Succinyl-CoA synthetase subunit alpha, SCS-alpha

Organism: Escherichia coli K-12 MG1655
EC: 6.2.1.5
General function: Involved in catalytic activity
Specific function: ATP + succinate + CoA = ADP + phosphate + succinyl-CoA

## Reactions
Succinyl-CoA + Adenosine diphosphate + Phosphate + ADP => Adenosine triphosphate + Coenzyme A + Succinic acid

## Metabolites
Adenosine triphosphate; ADP; Coenzyme A; Inorganic phosphate; Itaconic acid; Phosphate; Succinic acid; Succinyl-CoA

## Gene Ontology
Function: ATP citrate synthase activity; binding; catalytic activity; CoA-ligase activity; ligase activity; ligase activity, forming carbon-sulfur bonds; succinate-CoA ligase (ADP-forming) activity; succinate-CoA ligase activity; transferase activity; transferase activity, transferring acyl groups; transferase activity, transferring acyl groups, acyl groups converted into alkyl on transfer
Process: metabolic process

## References
PMID 9278503, PMID 2548486, PMID 3002435, PMID 9917402, PMID 7783627, PMID 16738553, PMID 10625475, PMID 9298646, PMID 8905232, PMID 8144675